A compound

## Properties
  Formula: C14H19NO10S2
  Exact mass: 425.0450
  Mol weight: 425.44

## Reactions
  p-Hydroxybenzyldesulphoglucosinolate + 3'-Phosphoadenylyl sulfate <=> this compound + Adenosine 3',5'-bisphosphate (R08662, EC 2.8.2.-)

## Pathways
  Biosynthesis of secondary metabolites (map01110)
  2-Oxocarboxylic acid metabolism (map01210)

## Classification
  Phytochemical compounds > Amino acid related compounds > Glucosinolates > Glucosinolates derived from tyrosine
  Glycosides > S-glycosides

Name of this compound: Sinalbin
KEGG compound C08426
Also called: p-Hydroxybenzyl glucosinolate

## Cross-references
  CAS: 20196-67-2
  PubChem: 10621
  ChEBI: 9151
  KNApSAcK: C00001487
  J-GLOBAL: J493.608F
